Organism: Halorhodospira halophila (strain DSM 244 / SL1) (Ectothiorhodospira halophila (strain DSM 244 / SL1))

Sub-pathway: glycine from L-serine
Step 1 of 1: Serine hydroxymethyltransferase, gene glyA (Hhal_0902), UniProt A1WVG6, EC 2.1.2.1
  (6R)-5,10-methylene-5,6,7,8-tetrahydrofolate + glycine + H2O = (6S)-5,6,7,8-tetrahydrofolate + L-serine [RHEA:15481]
  Cofactors: pyridoxal 5'-phosphate
  Location: Cytoplasm
  Function: Catalyzes the reversible interconversion of serine and glycine with tetrahydrofolate (THF) serving as the one-carbon carrier. This reaction serves as the major source of one-carbon groups required for the biosynthesis of purines, thymidylate, methionine, and other important biomolecules. Also exhibits THF-independent aldolase activity toward beta-hydroxyamino acids, producing glycine and aldehydes, via a retro-aldol mechanism.
  Evidence for the pathway: by sequence model

Pathway: glycine biosynthesis (amino-acid biosynthesis) in Halorhodospira halophila (strain DSM 244 / SL1) (Ectothiorhodospira halophila (strain DSM 244 / SL1)).
